Pathway: tricarboxylic acid cycle
Organism: Staphylococcus aureus (strain JH9)

Class: Carbohydrate metabolism

Sub-pathway: succinate from succinyl-CoA (ligase route)
Step 1 of 1: Succinate--CoA ligase [ADP-forming] subunit beta, gene sucC (SaurJH9_1304), UniProt A5ISD0, EC 6.2.1.5
  succinyl-CoA + ADP + phosphate => succinate + ATP + CoA [RHEA:17661]
  succinyl-CoA + GDP + phosphate => GTP + succinate + CoA [RHEA:22120]
  Cofactors: Mg(2+)
  Evidence for the pathway: by sequence model
